EC 5.4.99.66: alpha-onocerin synthase (BRENDA)

Protein in Lycopodium clavatum: LCD (A0A125SXN2) [Araki 2016]
Substrates and products in Lycopodium clavatum: pre-alpha-onocerin i.e. polypoda-8(26),13,17-trien-21,22-epoxy-3beta-ol; products: alpha-onocerin [Araki 2016]
Function in Lycopodium clavatum: physiological function both dioxidosqualene cyclase LCC and dioxidosqualene cyclase LCD are required to produce alpha-onocerin [Araki 2016]
Cloning in Lycopodium clavatum: expression in Saccharomyces cerevisiae [Araki 2016]
Names used in Lycopodium clavatum: LCD [Araki 2016]

References:
[Araki 2016] Araki, T.; Saga, Y.; Marugami, M.; Otaka, J.; Araya, H.; Saito, K.; Yamazaki, M.; Suzuki, H.; Kushiro, T. Onocerin biosynthesis requires two highly dedicated triterpene cyclases in a fern Lycopodium clavatum (2016), ChemBioChem, 17, 288-290 .